L-2,4-diaminobutanoate:pyruvate aminotransferase
KEGG reaction R02293

Equation
L-2,4-Diaminobutanoate + Pyruvate <=> L-Aspartate 4-semialdehyde + L-Alanine

Compounds
* Pyruvate (C00022, C3H4O3)
* L-Alanine (C00041, C3H7NO2)
* L-Aspartate 4-semialdehyde (C00441, C4H7NO3)
* L-2,4-Diaminobutanoate (C03283, C4H10N2O2)

Substrate-product pairs
* Pyruvate / L-Alanine (RC00008)
* L-Aspartate 4-semialdehyde / L-2,4-Diaminobutanoate (RC00062)

Enzymes
* diaminobutyrate---pyruvate transaminase (EC 2.6.1.46)

Cross-references
* RHEA: 12383
